Caption: Pathways of autophagy regulation.Activation of autophagy involves the inhibition of the mTORC1 by deprivation of growth-promoting stimuli (growth factors, amino acids) or by AMPK (1). The ULK1 complex regulates the class III phosphatidylinositol (PtdIns) 3-kinase complex (2). Both complexes induce the formation of the phagophore (a double membrane rich in PI3P), which elongates into a vesicle (autophagosome) (3). This elongation requires the Atg12–Atg5–Atg16 complex (4) and lipidation of LC3 (LC3-II), which are inserted in the membrane of the phagophore (5). p62 recruits’ proteins, fatty droplets, and/or organelles into the autophagosome (6). Atg4 slides the LC3-II molecules that are located on the outside of the autophagosome membrane and transforming them back into their cytosolic form (7). The autophagosome fuses with the lysosome, forming an autophagolysosome (8). RSV modulates autophagy through AMPK/mTORC1 dependent and independent pathways (9, 10). AMPK phosphorylates nuclear p53, which promotes transcription (11). Dram1 regulates autophagolysosome formation (11). Sestrin1/Sestrin2 and p38MAPK inhibit mTOR (12, 13). TSC1 and TSC2 (mTOR blockers) favor the activation of the SIRT1 pathway (14). SIRT1 activates AMPK by feedback and regulates TSC1 and TSC2 (15, 16). SIRT1, in the nucleus, deacetylates FOXO1 and FOXO3, which promote the transcription of Rab7 (autophagosomes maturation) and Bnip3 (Beclin1 regulator), and deacetylates LC3 (17–20). In the cytoplasm, SIRT1 promotes the deacetylation of the Atg 5 and Atg7, favoring phagophore elongation (21–22). RSV increases autophagy through CaMKKβ (23). Additionally, RSV activates autophagy by decreasing the TLR4/NF-κB pathway that activates mTOR (24), by inhibiting PI3K/Akt, ERK, and JNK (25). Ambra1: Activating molecule in beclin 1-regulated autophagy protein 1; AMPK: adenosine-5-monophosphate-activated protein kinase; Atg: autophagy related; Atg16L1: autophagy related 16 like 1; ATP: adenosine triphosphate; Bnip3: BCL2/adenovirus E1B 19 kDa protein-interacting protein 3; Ca2+: calcium ion; CaMKKβ: Ca2+/calmodulin-dependent protein kinase kinase β; Dram1: DNA damage regulated autophagy modulator 1 gene and protein; ERK: extracellular signal-regulated kinase; FIP200: focal adhesion kinase family interacting protein of 200 kD (ULK binding); FOXO1: Forkhead box O1 gene; FOXO3: Forkhead box O3 gene; JNK: c-Jun N-terminal kinase; LC3: microtubule-associated protein 1A/1B-light chain 3; LC3-1: microtubule-associated protein 1A/1B-light chain 3 (without C-terminal); LC3-II: microtubule-associated protein 1A/1B-light chain 3 (lipidated form); MAPK: mitogen-activated protein kinases; mTORC1: mammalian target of rapamycin complex 1; PE: phosphatidylethanolamine; PI3P: phosphatidylInositol-3-phosphate; PI3K/AKT: phosphatidylinositol-3-kinase/protein kinase B; p38: p38 mitogen-activated protein kinases; p53: p53 tumor suppressor gene; P62: sequestosome 1 (SQSTM1); Rab7: Rab7 small GTPase; RagA/B: Rag GTPase heterodimer A/B; RagC/D: Rag GTPase heterodimer C/D; Ras: Ras GTPase; Rheb: Ras homolog enriched in brain; Sesn1: Sestrin gene 1; Sesn2: Sestrin gene 2; SIRT1: Sirtuin 1; TLR4/NFκB: Toll-like receptor 4/nuclear factor kappa B; TSC1: tuberous sclerosis complex protein 1; TSC2: tuberous sclerosis complex protein 2; ULK1: Unc-51 like autophagy activating kinase 1; Vps15: phosphoinositide 3-kinase regulatory subunit 4; Vps34: vacuolar protein sorting 34.
Paper: Resveratrol as an inductor of autophagy: is there a unique pathway of activation?. Narayana Pineda-Ramírez, et al. Neural Regen Res. 2021 Jan;16(1):101-103. PMC7818860, F1
Pathway figure: Pathways of autophagy regulation.Activation of autophagy involves the inhibition of the mTORC1 by deprivation of growth-promoting stimuli (growth factors, amino acids) or by AMPK (1)
